FARS2
Organism: Homo sapiens
Identifier: O95363
Protein name: Phenylalanine--tRNA ligase, mitochondrial

Regulation collected from pathway and interaction resources:
Signalling regulators without a cited paper, each activates FARS2: AKT3 [Wang]
AR (Androgen receptor) regulates transcription of FARS2 [HTRIdb; PMID 20610535]
FOXP3 (Forkhead box protein P3) regulates transcription of FARS2 [HTRIdb; PMID 20554955]
QRICH1 (Transcriptional regulator QRICH1) induces transcription of FARS2 [SIGNOR; PMID 33384352]
Binding partners, no direction known: APPL1 [HuRI, IntAct; PMID 25416956, 31515488, 32296183]; BANP [HuRI, IntAct; PMID 32296183]; CALCOCO2 [HuRI, IntAct; PMID 25416956, 31515488, 32296183]; IKZF3 [HuRI, IntAct; PMID 25416956, 32296183]; KRT40 [HuRI, IntAct; PMID 25416956, 32296183]; KRTAP10-7 [HuRI, IntAct; PMID 25416956, 32296183]; KRTAP10-9 [HuRI, IntAct; PMID 25416956, 32296183]; MID2 [HuRI, IntAct; PMID 25416956, 32296183]; RCBTB2 [HuRI, IntAct; PMID 25416956, 32296183]

Intercellular roles and location: intracellular